Pathway figure: A glia–neuron alanine/ammonium shuttle is central to energy metabolism in bee retina
Paper: A glia–neuron alanine/ammonium shuttle is central to energy metabolism in bee retina. Jonathan A Coles, et al. J Physiol. 2008 Apr 15;586(Pt 8):2077-2091. PMC2465189, F7

Caption: A, in DAB, the glia no longer supply adequate alanine. The photoreceptors can oxidize alanine, pyruvate, lactate and perhaps proline. The glial pathway from glucose to alanine is blocked. B, measurements of [NH4+]e show that MeAIB inhibits the alanine/ammonium shuttle. Another substrate, perhaps lactate, is supplied by the glia. C, suggested major metabolic traffic in vivo. The alanine/ammonium shuttle dominates. Proline and glycogen are involved in ways that are not fully understood.
